GRC3 (SGD:S000003958)
GO-CAM causal activity model. Organism: Saccharomyces cerevisiae S288C.

Annotated activities:
- GRC3 acts in termination of RNA polymerase I transcription [mutant phenotype: PMID 20814424]
- GRC3 acts in cleavage in ITS2 between 5.8S rRNA and LSU-rRNA of tricistronic rRNA transcript (SSU-rRNA, 5.8S rRNA, LSU-rRNA) [direct assay: PMID 26638174]
- GRC3 acts in rRNA processing [mutant phenotype: PMID 12837249]
- GRC3 has polynucleotide 5'-hydroxyl-kinase activity [direct assay: PMID 20814424]
Other statements:
- GRC3 (located in nucleolar chromatin) [physical interaction: PMID 20814424]
- cleavage in ITS2 between 5.8S rRNA and LSU-rRNA of tricistronic rRNA transcript (SSU-rRNA, 5.8S rRNA, LSU-rRNA)